Pathway figure: Proposed mechanisms of inflammasome involvement in RTT OxInflammation.The scheme summarizes the basal and LPS + ATP-stimulated status of the inflammasome pathway by comparing the responses of CTR and RTT fibroblasts
Paper: Altered inflammasome machinery as a key player in the perpetuation of Rett syndrome oxinflammation. Alessandra Pecorelli, et al. Redox Biol. 2020 Jan;28:101334. PMC6812177, F1
Candidate Homo sapiens genes, from OCR of the figure and alias matching: NLRP3, CASP1, IL1B

Caption: Proposed mechanisms of inflammasome involvement in RTT OxInflammation.The scheme summarizes the basal and LPS + ATP-stimulated status of the inflammasome pathway by comparing the responses of CTR and RTT fibroblasts. As showed in the right panels, RTT fibroblasts were unable to further activate an inflammasome-dependent response to the pro-inflammatory stimulus with LPS and ATP (bottom panel). Indeed, already in basal conditions (upper panel), they exhibited a pre-activated state of the inflammasome machinery, consisting in increased NLRP3/ASC interaction, CASP1 activation and cleaved IL-1β expression, coupled with an enhanced nuclear translocation of NF-κB p65 subunit. In addition, the deregulation of inflammasome pathway was associated with increased levels of inflammasome components in patient-derived serum. In conclusion, a state of constitutive inflammasome activation could play a key role in RTT oxinflammation by fueling and perpetuating the subclinical inflammatory condition observed in this syndrome.
